Sumatrol
KEGG compound C10532

[Properties]
Formula: C23H22O7
Exact mass: 410.1366
Mol weight: 410.4166

[Classification]
Lipids > PK  Polyketides > PK12 Flavonoids > PK1206 Rotenoid flavonoids
Phytochemical compounds > Flavonoids > Isoflavonoids > Rotenones

[Cross-references]
CAS: 82-10-0
PubChem: 12715
ChEBI: 9358
LIPIDMAPS: LMPK12060024
KNApSAcK: C00002575
3DMET: B03931
NIKKAJI: J8.611H
